Relations of Homo sapiens CENPH in Comparative Toxicogenomics Database, through Pathway Commons
This database curates links between chemicals and genes. Its gene-to-gene pairs are inferred by rule, often only because both genes are linked to the same chemical, so the cited papers may not show a direct effect.

CENPH has its expression controlled by NOG [PMID 27188386].
CENPH has its state changed by AQP7 [PMID 11972053, 32406909]; AQP9 [PMID 11972053, 19341753, 32406909]; AS3MT [PMID 28537708, 32406909]; CTSL [PMID 23968587, 32406909]; GSTO1 [PMID 16930657, 32406909]; PNP [PMID 12928150, 19248796, 32406909]; SLCO1B1 [PMID 16479312, 32406909].
CENPH is affected by 2-palmitoylglycerol [PMID 37199045]; Dasatinib [PMID 20579391]; Enterolactone [PMID 19167446]; Resveratrol [PMID 19167446]; aflatoxin B1 [PMID 20106945]; all-trans-retinoic acid [PMID 21934132, 33167477]; aristolochic acid A [PMID 33212167]; arsenite(3-) [PMID 32406909]; azathioprine [PMID 22623647]; azoxystrobin [PMID 33512557]; benzo[a]pyrene [PMID 20064835, 20713471, 27901495, 32234424]; calcitriol [PMID 21592394]; cannabidiol [PMID 27918106]; carbamazepine [PMID 25979313]; cisplatin [PMID 27392435]; coumestrol [PMID 19167446]; cyclosporin A [PMID 20106945, 21632981, 25562108]; dorsomorphin [PMID 27188386]; ethanol [PMID 23378141]; hydrogen peroxide [PMID 20044591]; ozone [PMID 35430440]; phenylmercury acetate [PMID 26272509, 27188386]; propanal [PMID 26079696]; sodium arsenite [PMID 29301061]; sunitinib [PMID 31533062].
CENPH is affected by testosterone [PMID 21592394]; trichostatin A [PMID 27188386]; valproic acid [PMID 23179753, 25979313, 28001369].
CENPH is in a complex with G3BP1.